Organism: Homo sapiens

Regulation collected from pathway and interaction resources:
AR (Androgen receptor) regulates transcription of [this gene product] [HTRIdb; PMID 20610535]
FOXP3 (Forkhead box protein P3) regulates transcription of [this gene product] [HTRIdb; PMID 20554955]

Intercellular roles and location: transmembrane

Target: SMIM19
Identifier: Q96E16
Protein name: Small integral membrane protein 19